MNXR186629: 4a-hydroxytetrahydrobiopterin dehydratase

Reaction: an N10-formyl-7,8-dihydrofolate (MNXM1101068) + H2O (WATER) = CPD-14931 (MNXM744245)
Not balanced or not checked.
Compounds:
- an N10-formyl-7,8-dihydrofolate (MNXM1101068; metacycM:10-FORMYL-DIHYDROFOLATE-GLU-N), C20H19N7O6*, charge -1, SMILES [*]C(=O)CC[C@H](NC(=O)C1=CC=C(N(C=O)CC2=NC3=C(N=C(N)NC3=O)NC2)C=C1)C(=O)[O-]
- H2O (WATER; mnx:WATER), H2O, charge 0, SMILES [H]O[H]
- CPD-14931 (MNXM744245; seedM:cpd36501), C20H21N7O7*, charge -1, SMILES [*]C(=O)CC[C@H](NC(=O)C1=CC=C(N(C=O)C[C@H]2CNC3=NC(N)=NC(=O)[C@]3(O)N2)C=C1)C(=O)[O-]
EC numbers: 4.2.1.96 (4a-hydroxytetrahydrobiopterin dehydratase)

The same reaction in each source database:
- ModelSEED rxn45995: CPD-14931 = H2O + 10-FORMYL-DIHYDROFOLATE-GLU-N
